2-(2'-thienyl)-5-(4''-(2''-aminopyrimidyl)thiophene
Danio rerio, Comparative Toxicogenomics Database, MeSH C000616933

2-(2'-thienyl)-5-(4''-(2''-aminopyrimidyl)thiophene results in decreased expression of mRNA:
- th, th2 (PMID 35313786)

2-(2'-thienyl)-5-(4''-(2''-aminopyrimidyl)thiophene results in decreased expression of protein:
- th (PMID 35313786)

Effects on cell and tissue processes:
- 2-(2'-thienyl)-5-(4''-(2''-aminopyrimidyl)thiophene affects embryo development, in Embryo, Nonmammalian, Tail (PMID 35313786)
- 2-(2'-thienyl)-5-(4''-(2''-aminopyrimidyl)thiophene affects embryo development, in Embryo, Nonmammalian, Yolk Sac (PMID 35313786)
- 2-(2'-thienyl)-5-(4''-(2''-aminopyrimidyl)thiophene affects embryo development, in Embryo, Nonmammalian, Spine (PMID 35313786)
- 2-(2'-thienyl)-5-(4''-(2''-aminopyrimidyl)thiophene affects embryo development, in Embryo, Nonmammalian (PMID 35313786)
- [2-(2'-thienyl)-5-(4''-(2''-aminopyrimidyl)thiophene affects embryo development] which affects pericardium development, in Embryo, Nonmammalian, Pericardium (PMID 35313786)
- 2-(2'-thienyl)-5-(4''-(2''-aminopyrimidyl)thiophene affects locomotion involved in locomotory behavior, in Embryo, Nonmammalian (PMID 35313786)
